alpha-D-tagatopyranose 1-phosphate (cpd39661) in ModelSEED biochemistry

formula C6H11O9P, charge -2; SMILES O=P([O-])([O-])OC[C@]1(O)OC[C@@H](O)[C@H](O)[C@@H]1O; InChIKey HXRNACQBNUPKDX-VANKVMQKSA-L

MetaCyc CPD-23692; ChEBI 184379

Formed in:
- keto-D-tagatose 1-phosphate <=> alpha-D-tagatopyranose 1-phosphate (rxn57187)
- H+ [inside] + D-Tagatose [outside] + PTSH-PHOSPHORYLATED [inside] <=> Protein-Histidines [inside] + alpha-D-tagatopyranose 1-phosphate [inside] (rxn57449)
Consumed in:
- ATP + alpha-D-tagatopyranose 1-phosphate <=> ADP + H+ + D-Tagatose 1,6-biphosphate (rxn56732)